Relations of Homo sapiens ACP3 in Comparative Toxicogenomics Database, through Pathway Commons
Pathway Commons computed the links between genes from records about chemicals. Many just mean that two genes share a chemical or a treatment in the cited papers.

ACP3 has its expression controlled by NOG [PMID 27188386]; TGFB1 [PMID 30165855].
ACP3 is affected by 17beta-estradiol [PMID 12391264, 17404688, 21795739, 22217510, 23019147, 30165855 and 2 more]; 17beta-hydroxy-17-methylestra-4,9,11-trien-3-one [PMID 17541959]; 17beta-hydroxy-5alpha-androstan-3-one [PMID 12391264]; 2-palmitoylglycerol [PMID 37199045]; 8-Br-cAMP [PMID 22079614]; Arsenic [PMID 25304211, 32525701]; Delta(9)-tetrahydrocannabinol [PMID 29691375]; Lactic Acid [PMID 30851411]; N(alpha)-methyl-L-tryptophan [PMID 31054353]; Resveratrol [PMID 23557933]; S-(1,2-dichlorovinyl)-L-cysteine [PMID 35811015]; aflatoxin B1 [PMID 30157460]; all-trans-retinoic acid [PMID 31600526, 33167477]; benzo[a]pyrene [PMID 27901495]; benzo[a]pyrene diol epoxide I [PMID 20382639]; bicalutamide [PMID 15638997]; cobalt dichloride [PMID 22941251]; cyclosporin A [PMID 27989131, 33631201]; dorsomorphin [PMID 27188386]; doxorubicin [PMID 29803840]; ellagic acid [PMID 12002526]; ethylparaben [PMID 37690743]; gemcitabine [PMID 20531411]; genistein [PMID 12391264, 32186404]; lipopolysaccharide [PMID 35811015].
ACP3 is affected by medroxyprogesterone acetate [PMID 20843944]; mercury dibromide [PMID 27188386]; norethisterone acetate [PMID 22217510]; panobinostat [PMID 26272509, 27188386]; paracetamol [PMID 29067470]; perfluorooctanoic acid [PMID 30711707, 36326898]; progesterone [PMID 17404688, 21795739]; quercetin [PMID 12391264]; temozolomide [PMID 31758290]; triadimefon [PMID 26705709]; trichostatin A [PMID 24935251]; valproic acid [PMID 19101580, 24383497, 25979313, 26272509, 27188386]; vanadyl sulfate [PMID 16330358]; zoledronic acid [PMID 24714768].